Myocardial Preinfarction Syndrome
Organism: Homo sapiens
Source: DisGeNet, disease

Members (3):
- CXCL8, PAPPA, PLAU